One subsystem of Szappanos2011_GeneticInteractionNetwork_YeastMetabolism (BioModels MODEL1107190000), a genome-scale metabolic model of Saccharomyces cerevisiae: 1 reaction and 2 genes.

1. malate synthase, EC 4.1.3.2
   Acetyl CoA + Glyoxylate + H2O => CoA + H + L Malate  (cytosol)
   Genes: DAL7 [YIR031C] or MLS1 [YNL117W]

Genes: DAL7, MLS1

Subsystem: Anaplerotic Reactions